Coniferyl alcohol <=> (+)-Pinoresinol
KEGG reaction R12126

## Equation
Coniferyl alcohol <=> (+)-Pinoresinol

## Compounds
* Coniferyl alcohol (C00590, C10H12O3)
* (+)-Pinoresinol (C05366, C20H22O6)

## Pathways
* Biosynthesis of various plant secondary metabolites (map00999)
* Metabolic pathways (map01100)
* Biosynthesis of secondary metabolites (map01110)

## Modules
* Podophyllotoxin biosynthesis, coniferyl alcohol => podophyllotoxin (M00902)

## Comment
* unclear reaction

## References
* Hemmati S et al. (+)-Pinoresinol/(-)-lariciresinol reductase from Linum perenne Himmelszelt involved in the biosynthesis of justicidin B. FEBS Lett 581:603-10 (2007) PMID:17257599
